Compound: 2,2-Dimethyl-3-(4-methoxyphenyl)-4-ethyl-6-(1-pyrrolidinylmethyl)-2H-1-benzopyran-7-ol
KEGG compound C15160

## Properties
  Formula: C25H31NO3
  Exact mass: 393.2304
  Mol weight: 393.5185

## Cross-references
  PubChem: 17396157
  ChEBI: 79678
  NIKKAJI: J2.793.195B
